Il7 (MGI:MGI:96561)
GO-CAM causal activity model. Organism: Mus musculus.

Annotated activities:
- Il7 has cytokine activity [PMID 12490655]
- Il7 has growth factor activity [PMID 12970760]
- Il7 acts causally upstream of or within negative regulation of extrinsic apoptotic signaling pathway [PMID 10429671]
- Il7 acts causally upstream of or within negative regulation of catalytic activity [PMID 8950980]
- Il7 acts causally upstream of or within positive regulation of T cell differentiation [PMID 12431371]
- Il7 acts causally upstream of or within positive regulation of gene expression [PMID 16797412]
- Il7 acts causally upstream of or within T cell lineage commitment (occurs in thymus; occurs in T cell) [PMID 9252127]
- Il7 acts causally upstream of or within negative regulation of extrinsic apoptotic signaling pathway in absence of ligand [PMID 8950980]
- Il7 acts causally upstream of or within homeostasis of number of cells within a tissue (occurs in thymus) [PMID 9252127]
- Il7 acts causally upstream of or within positive regulation of B cell proliferation [PMID 12970760]
- Il7 acts causally upstream of or within bone resorption [PMID 12490655]
- Il7 acts causally upstream of or within positive regulation of organ growth [PMID 9252127]
- Il7 acts causally upstream of or within regulation of gene expression (occurs in T cell; occurs in thymus) [PMID 9252127]
- Il7 acts causally upstream of or within positive regulation of B cell proliferation (occurs in bone marrow) [PMID 7671324]
- Il7 acts causally upstream of or within positive regulation of B cell differentiation [PMID 16797412]
- Il7 acts causally upstream of or within regulation of peptidyl-tyrosine phosphorylation [PMID 29581031]
- Il7 acts causally upstream of or within regulation of gene expression (input Bcl2) [PMID 8950980]
Other statements:
- Il7 (located in extracellular region) [PMID 8950980]